RHEA:48648: lipoxin A4 + reduced [NADPH--hemoprotein reductase] + O2 = 20-hydroxy-lipoxin A4 + oxidized [NADPH--hemoprotein reductase] + H2O + H(+)

Participants:
- lipoxin A4 [lipoxin A4(1−)]: CHEBI:67026; formula C20H31O5, charge -1; SMILES CCCCC[C@H](O)/C=C/C=C\C=C\C=C\[C@@H](O)[C@@H](O)CCCC(=O)[O-]
- reduced [NADPH--hemoprotein reductase]: GENERIC:11964; reactive part FMNH2 (CHEBI:57618)
- O2 [dioxygen]: CHEBI:15379; formula O2, charge 0; SMILES O=O
- 20-hydroxy-lipoxin A4 [20-hydroxylipoxin A4(1−)]: CHEBI:90707; formula C20H31O6, charge -1; SMILES O=C([O-])CCC[C@H](O)[C@H](O)/C=C/C=C/C=C\C=C\[C@@H](O)CCCCCO
- oxidized [NADPH--hemoprotein reductase]: GENERIC:11965; reactive part FMN (CHEBI:58210)
- H2O [water]: CHEBI:15377; formula H2O, charge 0; SMILES O
- H(+) [hydron]: CHEBI:15378; formula H, charge 1; SMILES [H+]
Reaction SMILES (left to right): CCCCC[C@H](O)/C=C/C=C\C=C\C=C\[C@@H](O)[C@@H](O)CCCC(=O)[O-].CC1=C(C)C=C2C(=C1)NC1=C(NC(=O)NC1=O)N2C[C@H](O)[C@H](O)[C@H](O)COP(=O)([O-])[O-].O=O>>O=C([O-])CCC[C@H](O)[C@H](O)/C=C/C=C/C=C\C=C\[C@@H](O)CCCCCO.CC1=C(C)C=C2C(=C1)/N=C1/C(=O)[N-]C(=O)N=C1N2C[C@H](O)[C@H](O)[C@H](O)COP(=O)([O-])[O-].[H]O[H].[H+]
Status: approved, chemically balanced.

Enzymes curated in Swiss-Prot (3 proteins, 2 organisms):
- Homo sapiens (Human): CYP4F2, Cytochrome P450 4F2 (P78329; physiological direction left-to-right; experimental; PMID:10833273); CYP4F3, Cytochrome P450 4F3 (Q08477; physiological direction left-to-right; experimental; PMID:15364545)
- Rattus norvegicus (Rat): Cyp4f1, Cytochrome P450 4F1 (P33274; physiological direction left-to-right; experimental; PMID:10486137)

Literature: PMID:9675028, PMID:15364545, PMID:10486137, PMID:10833273
